# RARRES3 (Phospholipase A and acyltransferase 4, Q9UL19), Homo sapiens

Lipid metabolism enzyme curated in SwissLipids (SLP:000001076). Curated reactions: 11.

- 1,2-dihexadecanoyl-sn-glycero-3-phosphocholine + H2O => 1-hexadecanoyl-sn-glycero-3-phosphocholine + hexadecanoate + H+ [RHEA:41224]
- 1,2-dihexadecanoyl-sn-glycero-3-phosphocholine + H2O => H+ + hexadecanoate + 2-hexadecanoyl-sn-glycero-3-phosphocholine [RHEA:40488]
- 1-hexadecanoyl-2-(9Z-octadecenoyl)-sn-glycero-3-phosphocholine + H2O => 2-(9Z-octadecenoyl)-sn-glycero-3-phosphocholine + hexadecanoate + H+ [RHEA:38784]
- 1-hexadecanoyl-2-(9Z-octadecenoyl)-sn-glycero-3-phosphocholine + H2O => (9Z)-octadecenoate + H+ + 1-hexadecanoyl-sn-glycero-3-phosphocholine [RHEA:38780]
- 1-hexadecanoyl-2-(5Z,8Z,11Z,14Z-eicosatetraenoyl)-sn-glycero-3-phosphocholine + H2O => 2-(5Z,8Z,11Z,14Z-eicosatetraenoyl)-sn-glycero-3-phosphocholine + hexadecanoate + H+ [RHEA:40572]
- H2O + 1-hexadecanoyl-2-(9Z,12Z-octadecadienoyl)-sn-glycero-3-phosphoethanolamine => 1-hexadecanoyl-sn-glycero-3-phosphoethanolamine + (9Z,12Z)-octadecadienoate + H+ [RHEA:40816]
- 1-hexadecanoyl-2-(9Z,12Z-octadecadienoyl)-sn-glycero-3-phosphoethanolamine + H2O => 2-(9Z,12Z-octadecadienoyl)-sn-glycero-3-phosphoethanolamine + H+ + hexadecanoate [RHEA:45165]
- H2O + 1-hexadecanoyl-2-(5Z,8Z,11Z,14Z-eicosatetraenoyl)-sn-glycero-3-phosphoethanolamine => hexadecanoate + H+ + 2-(5Z,8Z,11Z,14Z-eicosatetraenoyl)-sn-glycero-3-phosphoethanolamine [RHEA:41349]
- 1 1-hexanoyl-2-acyl-sn-glycero-3-phosphocholine + 1 H2O => 1 H+ + 1 hexanoate + 1 2-acyl-sn-glycero-3-phosphocholine [RHEA:53497]
- 1 1,2-diheptadecanoyl-sn-glycero-3-phosphoethanolamine + 1 1-(9Z-octadecenoyl)-2-hexadecanoyl-sn-glycero-3-phosphocholine => 1 H+ + 1 N-hexadecanoyl-1,2-diheptadecanoyl-sn-glycero-3-phosphoethanolamine + 1 1-(9Z-octadecenoyl)-sn-glycero-3-phosphocholine [RHEA:53525]
- 1 1-(9Z-octadecenoyl)-2-hexadecanoyl-sn-glycero-3-phosphocholine + 1 1,2-diheptadecanoyl-sn-glycero-3-phosphoethanolamine => 1 N-(9Z-octadecenoyl)-1,2-diheptadecanoyl-sn-glycero-3-phosphoethanolamine + 1 H+ + 1 2-hexadecanoyl-sn-glycero-3-phosphocholine [RHEA:53529]